O-propanoyl-(R)-carnitine(in) = O-propanoyl-(R)-carnitine(out)
Rhea reaction RHEA:74327

Left side:
- O-propanoyl-(R)-carnitine [O-propanoyl-L-carnitine] (inside): CHEBI:53210; formula C10H19NO4, charge 0; SMILES CCC(=O)O[C@H](CC(=O)[O-])C[N+](C)(C)C
Right side:
- O-propanoyl-(R)-carnitine [O-propanoyl-L-carnitine] (outside): CHEBI:53210; formula C10H19NO4, charge 0; SMILES CCC(=O)O[C@H](CC(=O)[O-])C[N+](C)(C)C
Reaction SMILES (left to right): CCC(=O)O[C@H](CC(=O)[O-])C[N+](C)(C)C>>CCC(=O)O[C@H](CC(=O)[O-])C[N+](C)(C)C
Status: approved, transport across a membrane, chemically balanced.
Specific form of: an O-acyl-(R)-carnitine(in) = an O-acyl-(R)-carnitine(out) (RHEA:74347)

Enzymes curated in Swiss-Prot (5 proteins, 5 organisms):
- Mus musculus (Mouse): Slc22a1, Solute carrier family 22 member 1 (O08966; experimental; PMID:34040533)
- Bos taurus (Bovine): SLC22A1, Solute carrier family 22 member 1 (A7MBE0; by similarity)
- Oryctolagus cuniculus (Rabbit): SLC22A1, Solute carrier family 22 member 1 (O77504; by similarity)
- Rattus norvegicus (Rat): Slc22a1, Solute carrier family 22 member 1 (Q63089; by similarity)
- Sus scrofa (Pig): SLC22A1, Solute carrier family 22 member 1 (Q863T6; by similarity)

Literature: PMID:34040533
